Pathway figure: Summary of the effects of Alpha-tocotrienol on Alzheimer’s-relevant processes
Paper: Tocotrienol Affects Oxidative Stress, Cholesterol Homeostasis and the Amyloidogenic Pathway in Neuroblastoma Cells: Consequences for Alzheimer’s Disease. Marcus O. W. Grimm, et al. Int J Mol Sci. 2016 Nov;17(11):1809. PMC5133810, F4

Caption: Summary of the effects of α-tocotrienol on Alzheimer’s-relevant processes. On the one hand, α-tocotrienol has positive effects by decreasing cholesterol levels and reactive oxidative, instead of; on the other hand, α-tocotrienols accelerate the amyloidogenic pathway and decrease Aβ degradation.
